Diagram of high-dose SrRan-induced hASC apoptosis by ERK/p53-mediated pathways and subsequent Bcl-2 family-mediated mitochondrial apoptosis
Low-dose strontium stimulates osteogenesis but high-dose doses cause apoptosis in human adipose-derived stem cells via regulation of the ERK1/2 signaling pathway. Abudousaimi Aimaiti, et al. Stem Cell Res Ther. 2017;8:282. PMC5735894, F11

Diagram of high-dose SrRan-induced hASC apoptosis by ERK/p53-mediated pathways and subsequent Bcl-2 family-mediated mitochondrial apoptosis. SrRan activates ERK phosphorylation, which may increase phosphorylation of its target gene P53. Activation of P53, in turn, downregulates predicted target genes, anti-apoptotic protein, and Bcl-2, and upregulates the expression of the pro-apoptotic protein BAX in hASCs in OM, and causes mitochondrial apoptosis

Text mining of the figure suggests these Homo sapiens genes: BAX, BCL2, TP53
